Type: protein family
Organism: Homo sapiens

Targets:
[this protein family] up-regulates Proliferation (phenotype) (indirect). PMID 23075495
[this protein family] down-regulates Apoptosis (phenotype) (indirect). PMID 23075495
[this protein family] up-regulates the activity of ERBB4 by binding. PMID 25287865
[this protein family] up-regulates the activity of RUNX1 by binding. PMID 25287865
[this protein family] up-regulates the activity of RUNX2 by binding. PMID 25287865
[this protein family] up-regulates the activity of SMAD2 by binding. PMID 25287865
[this protein family] up-regulates the activity of SMAD3 by binding. PMID 25287865
[this protein family] up-regulates the activity of TEAD (protein family) by binding. PMID 23431053
[this protein family] up-regulates the activity of TP73 by binding. PMID 25287865
[this protein family] up-regulates the activity of WBP2 by binding. PMID 25287865
[this protein family] down-regulates the activity of DDX17 by binding. PMID 26045258
[this protein family] up-regulates the activity of BRD4 by relocalization. PMID 30224758
[this protein family] increases the expression of CCNA2 by transcriptional regulation (indirect). PMID 30224758
[this protein family] increases the expression of CDC6 by transcriptional regulation (indirect). PMID 30224758
[this protein family] increases the expression of CDCA5 by transcriptional regulation (indirect). PMID 30224758
[this protein family] increases the expression of GINS1 by transcriptional regulation (indirect). PMID 30224758
[this protein family] increases the expression of KIF23 by transcriptional regulation (indirect). PMID 30224758
[this protein family] increases the expression of MCM3 by transcriptional regulation (indirect). PMID 30224758
[this protein family] increases the expression of RRM2 by transcriptional regulation (indirect). PMID 30224758
[this protein family] increases the expression of TOP2A by transcriptional regulation (indirect). PMID 30224758
[this protein family] increases the expression of TUBB by transcriptional regulation (indirect). PMID 30224758

Regulator: YAP/TAZ
Identifier: SIGNOR-PF120